Organism: Rhodopseudomonas palustris (strain BisB18)

Sub-pathway: L-valine from pyruvate
Step 2 of 4: Ketol-acid reductoisomerase (NADP(+)), gene ilvC (RPC_3248), UniProt Q211Z6, EC 1.1.1.86
  (2R)-2,3-dihydroxy-3-methylbutanoate + NADP(+) = (2S)-2-acetolactate + NADPH + H(+) [RHEA:22068]
  (2R,3R)-2,3-dihydroxy-3-methylpentanoate + NADP(+) = (S)-2-ethyl-2-hydroxy-3-oxobutanoate + NADPH + H(+) [RHEA:13493]
  Cofactors: Mg(2+)
  Function: Involved in the biosynthesis of branched-chain amino acids (BCAA). Catalyzes an alkyl-migration followed by a ketol-acid reduction of (S)-2-acetolactate (S2AL) to yield (R)-2,3-dihydroxy-isovalerate. In the isomerase reaction, S2AL is rearranged via a Mg-dependent methyl migration to produce 3-hydroxy-3-methyl-2-ketobutyrate (HMKB). In the reductase reaction, this 2-ketoacid undergoes a metal-dependent reduction by NADPH to yield (R)-2,3-dihydroxy-isovalerate.
  Evidence for the pathway: by sequence model

Pathway: L-valine biosynthesis (amino-acid biosynthesis) in Rhodopseudomonas palustris (strain BisB18).
